purine nucleotides degradation I (plants)

Organisms with evidence: Camellia sinensis, Catharanthus roseus, Glycine max, Lupinus luteus, Solanum tuberosum, Arabidopsis thaliana
Source: PlantCyc 17.0

Identifier: PWY-5044
Pathway class: Purine Nucleotide Degradation
Part of: superpathway of purines degradation in plants
Sub-pathways: superpathway of guanosine nucleotides degradation (plants); adenosine nucleotides degradation I
Linked pathways: urate -> urate conversion to allantoin I
Expected taxonomic range: Embryophyta
References: PMID 9414545, 14726515, 14725335

Summary:
In most plants, purine nucleotides are completely degraded to CO2 and ammonia via the ureides (S)-(+)-allantoin and allantoate. This degradation proceeds via the intermediates xanthine and urate. The initial step of AMP degradation is the conversion of AMP to IMP, which is converted to xanthine in two alternative routes, via xanthosine or hypoxanthine. The initial step of GMP degradation is the conversion of GMP to guanosine, which is also degraded to xanthine in two ways, via guanine or xanthosine. Studies in tea leaves and cultured Catharanthus roseus cells showed that guanosine deaminase activity was much higher than that of guanine deaminase. It indicates the degradation pathway of GMP via xanthosine is likely to be the major route. Xanthine is then converted to urate by xanthine dehydrogenase [PMID 14726515]. The product of this pathway, urate, is converted to to (S)-(+)-allantoin as described in urate degradation to allantoin I. The plant pathway is very similar to that found in mammals. However, mammals do not have the enzyme guanosine deaminase (EC 3.5.4.15) [PMID 14725335] (see purine nucleotides degradation II (aerobic)).

Reactions in order:
[guanosine nucleotides degradation II]
1. GMP + H2O => guanosine + phosphate (EC 3.1.3.5; RXN-7609)
   enzyme: 5'-nucleotidase [Solanum tuberosum], gene not recorded; activated by Cu2+, Mg2+; inhibited by adenosine (noncompetitive), Pb2+, phosphate, 3',5'-cyclic GMP (competitive), cyclic-AMP (competitive), Cd2+; evidence: PMID 235999. Note: The potato 5'-nucleotidase has a wide range of substrate specificity. Among those tested, 5'-GMP, 5'-AMP, 3'-AMP, and 5'-IMP are all comparatively good substrates, whereas, ADP, ATP, 2'-AMP and 3'-GMP are poor substrates. In general, purine nucleotides are better substrates than pyrimidine nucleotides. The enzyme is activated by a wide variety of divalent cations. With 5'-GMP as substrate, the effectiveness of activation was Mg2+ > Cu2+, Co2+ > Zn2+ > Fe2+ > Mn2+ > Ni2+. The reaction products, nucleosides and phosphate, are inhibitory. The enzyme is competitively inhibited by cyclic nucleotides. The Ki for cAMP is 3.4 uM, and 0.8 uM for cGMP.
2. guanosine + H2O => D-ribofuranose + guanine (EC 3.2.2.1; RXN0-366)
   enzyme: guanosine nucleosidase [Lupinus luteus], gene not recorded. Note: A partially purified purine nucleosidase from yellow lupin had hydrolytic activity towards inosine, adenosine, guanosine and xanthosine. The highest enzymatic specificity was towards inosine.
3. H+ + H2O + guanine => xanthine + ammonium (EC 3.5.4.3; GUANINE-DEAMINASE-RXN)
   enzyme: guanine deaminase [Camellia sinensis], gene not recorded; inhibited by Zn2+. Note: Guanosine deaminase and guanine deaminase were partially purified from tea leaves. The activity of guanosine deaminase is about 28 times higher than that of guanine deaminase, and that the Km of guanosine deaminase for guanosine is lower than that of guanine deaminase for guanine. These indicate that the conversion of guanosine to xanthosine proceeds faster than the conversion of guanine to xanthine.
4. xanthine + NAD+ + H2O <=> urate + NADH + H+ (EC 1.17.1.4; RXN0-901)
   enzyme: xanthine dehydrogenase [Glycine max], gene not recorded; evidence: PMID 6960807
   enzyme: xanthine dehydrogenase [Arabidopsis thaliana], encoded by AT4G34890; inhibited by allopurinol, potassium cyanide, p-hydroxymercuribenzoate. Note: Arabidopsis has two xanthine dehydrogenase genes, AtXDH1 and AtXDH2 that are tandemly duplicated and highly homologous. Both genes are ubiquitously expressed, with AtXDH1 showing altered transcript level in response to aging, senescence, salt and cold stress, and ABA treatment. Both proteins contain a N-terminal domain for binding of two iron-sulfur clusters of the [2Fe-2S] type, followed by a FAD/NAD binding domain, and a C-terminal Moco binding domain. Heterologous expression and characterization of AtXDH1 indicated it is a strict dehydrogenase, not an oxidase. NAD+ but not molecular oxygen acted as the electron acceptor. The enzyme efficiently catalyzes the oxidation of both hypoxanthine and xanthine.
   enzyme: xanthine dehydrogenase [Arabidopsis thaliana], encoded by AT4G34890. Note: Arabidopsis has two xanthine dehydrogenase genes, AtXDH1 (At4G34890) and AtXDH2 (At4G34900) that are tandemly duplicated and highly homologous. Both genes are ubiquitously expressed, with AtXDH1 showing altered transcript level in response to aging, senescence, salt and cold stress, and ABA treatment. Both proteins contain a N-terminal domain for binding of two iron-sulfur clusters of the [2Fe-2S] type, followed by a FAD/NAD binding domain, and a C-terminal Moco binding domain. Heterologous expression and characterization of AtXDH1 indicated it is a strict dehydrogenase, not an oxidase. NAD+ but not molecular oxygen acted as the electron acceptor. The enzyme efficiently catalyzes the oxidation of both hypoxanthine and xanthine.
[guanosine nucleotides degradation I]
5. H+ + H2O + guanosine => ammonium + xanthosine (EC 3.5.4.15; GUANOSINE-DEAMINASE-RXN)
   enzyme: guanosine deaminase [Camellia sinensis], gene not recorded; inhibited by Pb2+, p-chloromercuribenzoate, Zn2+, Cd2+, Cu2+. Note: Guanosine deaminase and guanine deaminase were partially purified from tea leaves. The activity of guanosine deaminase is about 28 times higher than that of guanine deaminase, and that the Km of guanosine deaminase for guanosine is lower than that of guanine deaminase for guanine. These indicate that the conversion of guanosine to xanthosine proceeds faster than the conversion of guanine to xanthine.
   follows step 1
6. xanthosine + H2O => D-ribofuranose + xanthine (EC 3.2.2.1; RXN0-363)
   enzyme: xanthosine nucleosidase [Arabidopsis thaliana], encoded by URH1 (AT2G36310); evidence: PMID 21235647, 19293370. Note: Uridine ribohydrolase, a critical enzyme for uridine degradation, has only been recently cloned from Arabidopsis An in vitro assay with the recombinant protein revealed that uridine is the preferred substrate CITS: [19293370]|.. xanthosine was also somewhat favored with a maximal catalytic activity only about 6-fold lower than for uridine. Inosine was hydrolyzed at a much lower rate, and adenosine was even less effective as a substrate. NSH1/URH1 can also act on methyluridine. Cytidine was not metabolized as a substrate. Arabidopsis NSH1 over-expression mutants have an increased capability to degrade imported uridine. miRNA- repressed mutants had decreased ability to degrade uridine.
   enzyme: xanthosine nucleosidase [Lupinus luteus], gene not recorded. Note: A partially purified purine nucleosidase from yellow lupin had hydrolytic activity towards inosine, adenosine, guanosine and xanthosine. The highest enzymatic specificity was towards inosine.
[adenosine nucleotides degradation I]
7. H+ + AMP + H2O => IMP + ammonium (EC 3.5.4.17, 3.5.4.6; AMP-DEAMINASE-RXN)
   enzyme: AMP deaminase [Catharanthus roseus], gene not recorded; inhibited by GTP
   enzyme: AMP deaminase [Arabidopsis thaliana], encoded by AT2G38280
8. IMP + H2O + NAD+ <=> XMP + NADH + H+ (EC 1.1.1.205; IMP-DEHYDROG-RXN)
   enzyme: IMP dehydrogenase [Glycine max], gene not recorded; located in plastid; evidence: PMID 11566360. Note: The cDNA encoding inosine monophosphate dehydrogenase (IMPDH) catalyzing the oxidation of inosine monophosphate (IMP) to xanthosine monophosphate (XMP) was isolated from nodules of Glycine max, recombinantly expressed in E. coli, and characterized. The cloned cDNA restored IMPDH activity in an E. coli mutant strain.
9. XMP + H2O => xanthosine + phosphate (EC 3.1.3.5; XMPXAN-RXN)
   no enzyme is linked to this step in the database
10. IMP + H2O => inosine + phosphate (EC 3.1.3.99, 3.1.3.5; RXN-7607)
   enzyme: 5'-nucleotidase [Solanum tuberosum], gene not recorded; activated by Cu2+, Mg2+; inhibited by adenosine (noncompetitive), 3',5'-cyclic GMP (competitive), cyclic-AMP (competitive), phosphate; evidence: PMID 235999. Note: The potato 5'-nucleotidase has a wide range of substrate specificity. Among those tested, 5'-GMP, 5'-AMP, 3'-AMP, and 5'-IMP are all comparatively good substrates, whereas, ADP, ATP, 2'-AMP and 3'-GMP are poor substrates. In general, purine nucleotides are better substrates than pyrimidine nucleotides. The enzyme is activated by a wide variety of divalent cations. With 5'-GMP as substrate, the effectiveness of activation was Mg2+ > Cu2+, Co2+ > Zn2+ > Fe2+ > Mn2+ > Ni2+. The reaction products, nucleosides and phosphate, are inhibitory. The enzyme is competitively inhibited by cyclic nucleotides. The Ki for cAMP is 3.4 uM, and 0.8 uM for cGMP.
   follows step 7
11. inosine + H2O => D-ribofuranose + hypoxanthine (EC 3.2.2.2; INOSINE-NUCLEOSIDASE-RXN)
   enzyme: inosine nucleosidase [Arabidopsis thaliana], encoded by NSH2 (AT1G05620); located in cytosol; evidence: PMID 21235647. Note: NSH2 appears to act as an inosine-specific purine nucleosidase. Attempts to express it in a heterologous system for enzymatic characterization failed, but, overexpression of the NSH2 gene in Arabidopsis thaliana led to more than a doubling of the inosine hydrolysis activity. No other pyrimidine or purine tested in hydrolysis assays appeared to be used as substrates. Transient over-expression of a GFP-tagged version of NSH2 in onion epidermal cells indicates that this enzyme localizes to the cytoplasm. Transcript expression analyses reveal an increase in NSH2 levels in older leaves suggesting that this protein may play a role in purine catabolic processes during leaf senescence.
   enzyme: inosine nucleosidase [Arabidopsis thaliana], encoded by URH1 (AT2G36310); evidence: PMID 21235647, 19293370. Note: Uridine ribohydrolase, a critical enzyme for uridine degradation, has only been recently cloned from Arabidopsis An in vitro assay with the recombinant protein revealed that uridine is the preferred substrate CITS: [19293370]|.. xanthosine was also somewhat favored with a maximal catalytic activity only about 6-fold lower than for uridine. Inosine was hydrolyzed at a much lower rate, and adenosine was even less effective as a substrate. NSH1/URH1 can also act on methyluridine. Cytidine was not metabolized as a substrate. Arabidopsis NSH1 over-expression mutants have an increased capability to degrade imported uridine. miRNA- repressed mutants had decreased ability to degrade uridine.
   enzyme: inosine nucleosidase [Arabidopsis thaliana], encoded by NSH3 (AT5G18860); located in extracellular space, cell wall (sensu Viridiplantae); evidence: PMID 21235647. Note: NSH3 is a extracellular purine nucleosidase that appears to catalyze the hydrolysis of inosine and adenosine [PMID 21235647, 14595688, 15769804]. Although its function has not been confirmed through in vitro assays, the inosine and adenosine hydrolase activities observed in the Arabidopsis thaliana apoplast are almost completely lost in plants lacking NSH3. The enzymatic activity observed in wild type apoplasts yielded a tenfold lower maximal catalytic activity with adenosine than with inosine. Nevertheless, NSH3 may be involved in the salvage of extracellular adenosine created through extracellular ATP signaling. Consistent with that hypothesis, NSH3 transcript levels rise in response to jasmonic acid and wounding, two stimuli that may be linked to extracellular purine metabolism.
   enzyme: inosine nucleosidase [Lupinus luteus], gene not recorded. Note: A partially purified purine nucleosidase from yellow lupin had hydrolytic activity towards inosine, adenosine, guanosine and xanthosine. The highest enzymatic specificity was towards inosine.
12. hypoxanthine + NAD+ + H2O => xanthine + NADH + H+ (EC 1.17.1.4; RXN-7682)
   enzyme: hypoxanthine dehydrogenase [Arabidopsis thaliana], encoded by AT4G34890; inhibited by p-hydroxymercuribenzoate, allopurinol, potassium cyanide. Note: Arabidopsis has two xanthine dehydrogenase genes, AtXDH1 and AtXDH2 that are tandemly duplicated and highly homologous. Both genes are ubiquitously expressed, with AtXDH1 showing altered transcript level in response to aging, senescence, salt and cold stress, and ABA treatment. Both proteins contain a N-terminal domain for binding of two iron-sulfur clusters of the [2Fe-2S] type, followed by a FAD/NAD binding domain, and a C-terminal Moco binding domain. Heterologous expression and characterization of AtXDH1 indicated it is a strict dehydrogenase, not an oxidase. NAD+ but not molecular oxygen acted as the electron acceptor. The enzyme efficiently catalyzes the oxidation of both hypoxanthine and xanthine.
   enzyme: xanthine dehydrogenase [Arabidopsis thaliana], encoded by AT4G34890. Note: Arabidopsis has two xanthine dehydrogenase genes, AtXDH1 (At4G34890) and AtXDH2 (At4G34900) that are tandemly duplicated and highly homologous. Both genes are ubiquitously expressed, with AtXDH1 showing altered transcript level in response to aging, senescence, salt and cold stress, and ABA treatment. Both proteins contain a N-terminal domain for binding of two iron-sulfur clusters of the [2Fe-2S] type, followed by a FAD/NAD binding domain, and a C-terminal Moco binding domain. Heterologous expression and characterization of AtXDH1 indicated it is a strict dehydrogenase, not an oxidase. NAD+ but not molecular oxygen acted as the electron acceptor. The enzyme efficiently catalyzes the oxidation of both hypoxanthine and xanthine.

Genes (5): AT4G34890, URH1, AT2G38280, NSH2, NSH3
